hsa-miR-4659b-5p
Mus musculus, miRTarBase

Content: experimentally tested microRNA to target interactions; genes are those of the organism named

Weak evidence from HITS-CLIP聽, PMID 24038734 (1):
Vmp1
